Rhubarb enhances gastrointestinal motility via calcium-mediated intestinal acetylcholine release: a network pharmacology study
Rhubarb enhances gastrointestinal motility via calcium-mediated intestinal acetylcholine release: a network pharmacology study. Zhiyong Wen, et al. Sci Rep. 2026;16(NA). PMC12982759, F4

Interaction map of key gene PPI protein network: pathway genes were uploaded to the STRING database to create a protein–protein interaction (PPI) network map, analyzing relationships with over four target genes to identify key targets

Possible Homo sapiens genes, matched automatically to the figure's text: PRKCA, ADRB2, HTR2A, PRKACA, CHRM1, CHRNA7, CHRM2, DRD1, CHRM3
Possible Mus musculus genes, matched automatically to the figure's text: Prkca, Adrb2, Htr2a, Prkaca, Chrm1, Chrna7, Chrm2, Drd1, Chrm3
